Cdca7 mouse PMID:38335290
Organism: Mus musculus
Type: Gene Ontology causal activity model

Steps, upstream to downstream:
1. activity of Cdca7 [mutant phenotype: PMID 38335290]
   is causally upstream of or within chromosomal DNA methylation maintenance following DNA replication [mutant phenotype: PMID 38335290]
2. activity of Cdca7 [mutant phenotype: PMID 38335290]
   is causally upstream of or within regulation of DNA-templated transcription [mutant phenotype: PMID 38335290]
3. activity of Cdca7 [mutant phenotype: PMID 38335290]
   is causally upstream of or within step 4 (negative regulation of DNA-templated transcription) [mutant phenotype: PMID 38335290]
4. negative regulation of DNA-templated transcription
   occurs in: brain [PMID 38335290]
5. activity of Cdca7 [mutant phenotype: PMID 38335290]
   is causally upstream of or within regulation of DNA binding [mutant phenotype: PMID 38335290]
6. activity of Cdca7 [mutant phenotype: PMID 38335290]
   is causally upstream of or within histone H3K4 trimethyltransferase activity [mutant phenotype: PMID 38335290]

Gene products: Cdca7